9,10-dihydro-2,5-dimethoxyphenanthrene-1,7-diol
Mus musculus, Comparative Toxicogenomics Database, MeSH C550091

Interactions in context:
- 9,10-dihydro-2,5-dimethoxyphenanthrene-1,7-diol inhibits the reaction [lipopolysaccharide, E coli O55-B5 results in increased expression of TNF protein] (PMID 20590609)
- 9,10-dihydro-2,5-dimethoxyphenanthrene-1,7-diol inhibits the reaction [lipopolysaccharide, E coli O55-B5 results in increased secretion of TNF protein] (PMID 20590609)
